One subsystem of rhto, a genome-scale metabolic model of Rhodotorula toruloides: 19 reactions and 22 genes.

1. alpha,alpha-trehalase, EC 3.2.1.28
   H2O + trehalose => 2 D-glucose  (vacuole)
   Genes: RHTO_00226
   Note: Included by getModelFromHomology

2. alpha-glucosidase, EC 3.2.1.10, 3.2.1.20
   H2O + maltose => 2 D-glucose  (cytoplasm)
   Genes: RHTO_00229
   Note: Included by getModelFromHomology

3. hexokinase (D-glucose:ATP), EC 2.7.1.1, 2.7.1.2
   ATP + D-glucose => ADP + D-glucose 6-phosphate + H+  (cytoplasm)
   Genes: RHTO_06072 or RHTO_06870
   Note: Included by getModelFromHomology

4. alpha,alpha-trehalose-phosphate synthase (UDP-forming), EC 2.4.1.15, 3.1.3.12
   D-glucose 6-phosphate + UDP-D-glucose => alpha,alpha-trehalose 6-phosphate + H+ + UDP  (cytoplasm)
   Genes: RHTO_01529 or RHTO_06117
   Note: Identified by MENECO to produce biomass components

5. trehalose-phosphatase, EC 2.4.1.15, 3.1.3.12
   alpha,alpha-trehalose 6-phosphate + H2O => phosphate + trehalose  (cytoplasm)
   Genes: RHTO_01529
   Note: Identified by MENECO to produce biomass components

6. alpha,alpha-trehalase, EC 3.2.1.28
   H2O + trehalose => 2 D-glucose  (cytoplasm)
   Genes: RHTO_00226
   Note: Included by getModelFromHomology

7. glucose-6-phosphate isomerase, EC 5.3.1.9
   D-glucose 6-phosphate <=> D-fructose 6-phosphate  (cytoplasm)
   Genes: RHTO_04058
   Note: Included by getModelFromHomology

8. phosphoglucomutase, EC 5.4.2.2
   D-glucose 6-phosphate <=> D-glucose 1-phosphate  (cytoplasm)
   Genes: RHTO_07820
   Note: Included by getModelFromHomology

9. UTP-glucose-1-phosphate uridylyltransferase, EC 2.7.7.9
   D-glucose 1-phosphate + H+ + UTP <=> diphosphate + UDP-D-glucose  (cytoplasm)
   Genes: RHTO_06551
   Note: Included by getModelFromHomology

10. 1,3-beta-glucan synthase, EC 2.4.1.34
   UDP-D-glucose [cytoplasm] => (1->3)-beta-D-glucan [cell envelope] + H+ [cytoplasm] + UDP [cytoplasm]
   Genes: (RHTO_05280 and RHTO_02657) or RHTO_05280
   Note: Included by getModelFromHomology

11. glycogen (starch) synthase, EC 2.4.1.11, 2.4.1.186
   H2O + UDP-D-glucose => glycogen + H+ + UDP  (cytoplasm)
   Genes: RHTO_04065 and RHTO_05749
   Note: Identified by MENECO to produce biomass components

12. glucan 1,4-alpha-glucosidase, EC 2.4.1.25, 3.2.1.33
   glycogen + H2O => D-glucose  (cytoplasm)
   Genes: RHTO_05039
   Note: Included by getModelFromHomology

13. glycogen phosphorylase, EC 2.4.1.1
   glycogen + phosphate => D-glucose 1-phosphate  (cytoplasm)
   Genes: RHTO_01053
   Note: Included by getModelFromHomology

14. exo-1,3-beta-glucan glucohydrase, EC 3.2.1.58, 3.2.1.6
   (1->3)-beta-D-glucan + H2O => D-glucose  (extracellular)
   Genes: RHTO_01931 or RHTO_02076
   Note: Identified from homology, manual curation

15. hexokinase (D-fructose:ATP), EC 2.7.1.1
   ATP + D-fructose => ADP + D-fructose 6-phosphate + H+  (cytoplasm)
   Genes: RHTO_06072 or RHTO_06870
   Note: Included by getModelFromHomology

16. hexokinase (D-mannose:ATP), EC 2.7.1.1
   ATP + D-mannose => ADP + D-mannose 6-phosphate + H+  (cytoplasm)
   Genes: RHTO_06072 or RHTO_06870
   Note: Included by getModelFromHomology

17. phosphopentomutase, EC 5.4.2.2, 5.4.2.7
   alpha-D-ribose 1-phosphate(2-) <=> ribose-5-phosphate  (cytoplasm)
   Genes: RHTO_01766 or RHTO_07820
   Note: Included by getModelFromHomology

18. sucrose hydrolyzing enxyme, EC 3.2.1.26
   H2O + sucrose => D-fructose + D-glucose  (extracellular)
   Genes: RHTO_05421
   Note: Included by getModelFromHomology

19. cellobiose glucohydrolase, EC 3.2.1.21
   cellobiose + H2O => 2 D-glucose  (cytoplasm)
   Genes: RHTO_05581 or RHTO_05582 or RHTO_06637
   Note: Included by getModelFromHomology

Subsystem: Starch and sucrose metabolism